Probable fructose-2,6-bisphosphatase TIGAR (gene TIGAR, UniProt Q1JQA7, BMDBP01129)

Organism: Bos taurus
Type: enzyme
EC: 3.1.3.46
General function: Carbohydrate transport and metabolism
Specific function: Fructose-bisphosphatase hydrolyzing fructose-2,6-bisphosphate as well as fructose-1,6-bisphosphate (By similarity). Acts as a negative regulator of glycolysis by lowering intracellular levels of fructose-2,6-bisphosphate in a p53/TP53-dependent manner, resulting in the pentose phosphate pathway (PPP) activation and NADPH production. Contributes to the generation of reduced glutathione to cause a decrease in intracellular reactive oxygen species (ROS) content, correlating with its ability to protect cells from oxidative or metabolic stress-induced cell death. Plays a role in promoting protection against cell death during hypoxia by decreasing mitochondria ROS levels in a HK2-dependent manner through a mechanism that is independent of its fructose-bisphosphatase activity. In response to cardiac damage stress, mediates p53-induced inhibition of myocyte mitophagy through ROS levels reduction and the subsequent inactivation of BNIP3. Reduced mitophagy results in an enhanced apoptotic myocyte cell death, and exacerbates cardiac damage. Plays a role in adult intestinal regeneration; contributes to the growth, proliferation and survival of intestinal crypts following tissue ablation. Plays a neuroprotective role against ischemic brain damage by enhancing PPP flux and preserving mitochondria functions. Protects glioma cells from hypoxia- and ROS-induced cell death by inhibiting glycolysis and activating mitochondrial energy metabolism and oxygen consumption in a TKTL1-dependent and p53/TP53-independent manner. Plays a role in cancer cell survival by promoting DNA repair through activating PPP flux in a CDK5-ATM-dependent signaling pathway during hypoxia and/or genome stress-induced DNA damage responses. Involved in intestinal tumor progression.

Associated metabolites
Fructose 6-phosphate; D-Fructose 2,6-bisphosphate